CCC2 (SGD:S000002678)
GO-CAM causal activity model. Organism: Saccharomyces cerevisiae S288C.

Annotated activities:
- CCC2 has ATPase-coupled monoatomic cation transmembrane transporter activity [direct assay: PMID 15078884]
- CCC2 has copper ion binding [direct assay: PMID 17961510]
- CCC2 acts in transmembrane transport [mutant phenotype: PMID 7708696]
- CCC2 acts in intracellular iron ion homeostasis [mutant phenotype: PMID 7708696]
- CCC2 acts in copper ion export [mutant phenotype: PMID 7708696]
Other statements:
- CCC2 (located in trans-Golgi network transport vesicle membrane) [direct assay: PMID 9325307]